Pathway figure: Construction of the Archaeal mevalonate pathway and comparison of titers between the two pathways
Paper: Engineering an ATP-saving mevalonate pathway for high-efficiency S-(+)-linalool production in Serratiamarcescens. Yue Chen, et al. Synth Syst Biotechnol. 2026 Jun;12(NA). PMC13198327, F3

Caption: Construction of the Archaeal mevalonate pathway and comparison of titers between the two pathways. The yellow part represents the Haloarchaea-type MVA pathway, and the pink part represents the newly constructed pathway
